MNXR96455: Catalase

Reaction: 2 H2O2 = O2 + 2 H2O
Mass and charge balanced.
Compounds:
- H2O2 (MNXM732620; chebi:16240), H2O2, charge 0, SMILES [H]OO[H]
- O2 (MNXM735438; chebi:15379), O2, charge 0, SMILES O=O
- H2O (WATER; mnx:WATER), H2O, charge 0, SMILES [H]O[H]
EC numbers: 1.11.1; 1.11.1.21 (catalase peroxidase); 1.11.1.6 (catalase); 1.14.18.1 (tyrosinase)

The same reaction in each source database:
- BiGG CAT (Catalase): 2 H2O H2O + O2 O2 = 2 Hydrogen peroxide
- BiGG CATm (Catalase): 2 H2O H2O + O2 O2 = 2 Hydrogen peroxide
- BiGG CATp (Catalase A peroxisomal): 2 H2O H2O + O2 O2 = 2 Hydrogen peroxide
- BiGG CATpp (Catalase periplasm): 2 H2O H2O + O2 O2 = 2 Hydrogen peroxide
- BiGG CATr (Catalase): 2 H2O H2O + O2 O2 = 2 Hydrogen peroxide
- KEGG R00009 (hydrogen-peroxide:hydrogen-peroxide oxidoreductase): 2 Hydrogen peroxide <=> Oxygen + 2 H2O
- MetaCyc CATAL-RXN: 2 hydrogen peroxide => 2 H2O + dioxygen
- Rhea 20309: 2 H2O2 = O2 + 2 H2O
- SABIO-RK 373: 2 H2O2 = 2 H2O + O2
- ModelSEED rxn00006 (hydrogen-peroxide:hydrogen-peroxide oxidoreductase; Catalase; R00009; caperase; catalase A; catalase-peroxidase; donor:hydrogen-peroxide oxidoreductase; equilase; katG (gene name); optidase): 2 H2O2 = 2 H2O + O2
- ModelSEED rxn19264 (CAT; CATAL-RXN.x; Catalase; caperase; catalase A; catalase-peroxidase; donor:hydrogen-peroxide oxidoreductase; equilase; hydrogen-peroxide:hydrogen-peroxide oxidoreductase; katG (gene name); optidase): 2 H2O2 = 2 H2O + O2
- ModelSEED rxn22404 (catalase-peroxidase; Catalase; RXN-12121.p; caperase; catalase A; donor:hydrogen-peroxide oxidoreductase; equilase; hydrogen-peroxide:hydrogen-peroxide oxidoreductase; katG (gene name); optidase): 2 H2O2 = 2 H2O + O2
- ModelSEED rxn27744 (Catalase; CATAL-RXN.m; caperase; catalase A; catalase-peroxidase; donor:hydrogen-peroxide oxidoreductase; equilase; hydrogen-peroxide:hydrogen-peroxide oxidoreductase; katG (gene name); optidase): 2 H2O2 = 2 H2O + O2
- ModelSEED rxn31381 (CATAL-RXN.d; Catalase; caperase; catalase A; catalase-peroxidase; donor:hydrogen-peroxide oxidoreductase; equilase; hydrogen-peroxide:hydrogen-peroxide oxidoreductase; katG (gene name); optidase): 2 H2O2 = 2 H2O + O2
- VMH CATm: 2 Hydrogen peroxide => 2 Water + O2
- VMH CATp: 2 Hydrogen peroxide => O2 + 2 Water
- VMH CATr: 2 Hydrogen peroxide => 2 Water + O2
- VMH r0010: 2 Hydrogen peroxide => 2 Water + O2
